OptFlux repository model iCAC490: Phenylalanine and tyrosine and tryptophan biosynthesis
Organism: Clostridium acetobutylicum ATCC 824
19 reactions and 16 genes.

- L-Serine + 0.02 H+ + Indole → H2O + L-Tryptophan in the cytoplasm. L-serine hydro-lyase (adding indole L-tryptophan-forming) (EC 4.2.1.20), encoded by CAC3157|CAC3158.
- H2O + Phosphoenolpyruvate + 0.45 H+ + D-Erythrose 4-phosphate ⇌ Orthophosphate + 2-Dehydro-3-deoxy-D-arabino-heptonate 7-phosphate in the cytoplasm. Phosphoenolpyruvate:D-erythrose-4-phosphate (EC 2.5.1.54), encoded by CAC0892.
- 0.16 H+ + 2-Dehydro-3-deoxy-D-arabino-heptonate 7-phosphate ⇌ Orthophosphate + 3-Dehydroquinate in the cytoplasm. 2-Dehydro-3-deoxy-D-arabino-heptonate 7-phosphate phosphate-lyase (EC 4.2.3.4), encoded by CAC0894.
- 3-Dehydroquinate → H2O + 3-Dehydroshikimate in the cytoplasm. 3-Dehydroquinate hydro-lyase (EC 4.2.1.10), encoded by CAC0899.
- NADP+ + Shikimate ⇌ NADPH + H+ + 3-Dehydroshikimate in the cytoplasm. Shikimate:NADP+ 3-oxidoreductase (EC 1.1.1.25, 1.1.1.282), encoded by CAC0897.
- 0.04 H+ + D-Glyceraldehyde 3-phosphate + Indole ⇌ Indoleglycerol phosphate in the cytoplasm. (1S,2R)-1-C-(indol-3-yl)glycerol 3-phosphate (EC 4.1.2.8, 4.2.1.20), encoded by CAC3157|CAC3158.
- ATP + Shikimate ⇌ ADP + 0.78 H+ + Shikimate 3-phosphate in the cytoplasm. ATP:shikimate 3-phosphotransferase (EC 2.7.1.71), encoded by CAC0898.
- Phosphoenolpyruvate + 0.4 H+ + Shikimate 3-phosphate ⇌ Orthophosphate + 5-O-(1-Carboxyvinyl)-3-phosphoshikimate in the cytoplasm. Phosphoenolpyruvate:3-phosphoshikimate (EC 2.5.1.19), encoded by CAC0895.
- 0.23 H+ + 5-O-(1-Carboxyvinyl)-3-phosphoshikimate ⇌ Orthophosphate + Chorismate in the cytoplasm. 5-O-(1-Carboxyvinyl)-3-phosphoshikimate phosphate-lyase (EC 4.2.3.5), encoded by CAC0896.
- NH3 + Chorismate → H2O + Pyruvate + 0.98 H+ + Anthranilate in the cytoplasm. chorismate pyruvate-lyase (amino-accepting anthranilate-forming) (EC 4.1.3.27), encoded by CAC3162|CAC3163.
- Anthranilate + 5-Phospho-alpha-D-ribose 1-diphosphate ⇌ Diphosphate + 0.38 H+ + N-(5-Phospho-D-ribosyl)anthranilate in the cytoplasm. N-(5-Phospho-D-ribosyl)anthranilate:pyrophosphate (EC 2.4.2.18), encoded by CAC3161.
- 0.09 H+ + N-(5-Phospho-D-ribosyl)anthranilate ⇌ 1-(2-Carboxyphenylamino)-1-deoxy-D-ribulose 5-phosphate in the cytoplasm. N-(5-Phospho-beta-D-ribosyl)anthranilate ketol-isomerase (EC 5.3.1.24), encoded by CAC3159.
- H+ + 1-(2-Carboxyphenylamino)-1-deoxy-D-ribulose 5-phosphate → H2O + CO2 + Indoleglycerol phosphate in the cytoplasm. 1-(2-Carboxyphenylamino)-1-deoxy-D-ribulose-5-phosphate (EC 4.1.1.48), encoded by CAC3160.
- L-Glutamine + Chorismate → Pyruvate + L-Glutamate + H+ + Anthranilate in the cytoplasm. Chorismate pyruvate-lyase (amino-accepting) (EC 4.1.3.27), encoded by CAC3162|CAC3163.
- L-Glutamate + 0.02 H+ + Phenylpyruvate ⇌ 2-Oxoglutarate + L-Phenylalanine in the cytoplasm. L-Phenylalanine:2-oxoglutarate aminotransferase (EC 2.6.1.1, 2.6.1.5, 2.6.1.9, 2.6.1.57), encoded by CAC1001|CAC1369|CAC1819|CAC2832|CAC3031.
- L-Glutamate + 3-(4-Hydroxyphenyl)pyruvate ⇌ 2-Oxoglutarate + L-Tyrosine in the cytoplasm. L-Tyrosine:2-oxoglutarate aminotransferase (EC 2.6.1.1, 2.6.1.5, 2.6.1.9, 2.6.1.57), encoded by CAC1001|CAC1369|CAC1819|CAC2832|CAC3031.
- Chorismate → Prephenate in the cytoplasm. Chorismate pyruvatemutase (EC 5.4.99.5), encoded by CAC1234.
- H+ + Prephenate → H2O + CO2 + Phenylpyruvate in the cytoplasm. prephenate hydro-lyase (decarboxylating phenylpyruvate-forming) (EC 4.2.1.51, 4.2.1.91), encoded by CAC0217.
- NAD+ + Prephenate → NADH + CO2 + 3-(4-Hydroxyphenyl)pyruvate in the cytoplasm. Prephenate:NAD+ oxidoreductase(decarboxylating) (EC 1.3.1.12, 1.3.1.43, 1.3.1.52), encoded by CAC0893.